POLR2C (Homo sapiens): relations recorded in Comparative Toxicogenomics Database

POLR2C is affected by 4,4'-sulfonyldiphenol [PMID 31945527]; Benzo[ghi]perylene [PMID 31518672, 35182551]; Copper [PMID 24690739]; Delta(9)-tetrahydrocannabinol [PMID 29691375]; FR900359 [PMID 37730182]; Lactic Acid [PMID 30851411]; Selenium [PMID 19244175]; Vitamin E [PMID 19244175]; benzo[a]pyrene [PMID 27901495]; cobalt dichloride [PMID 19376846]; disulfiram [PMID 24690739]; genistein [PMID 19371625]; temozolomide [PMID 31758290]; tunicamycin [PMID 29453283]; valproic acid [PMID 25979313]; zearalenone [PMID 19371625].